Pathway figure: Proposed model of role of RNase L in crosstalk between autophagy and apoptosis
Paper: RNase L Cleavage Products Promote Switch from Autophagy to Apoptosis by Caspase-Mediated Cleavage of Beclin-1. Mohammad Adnan Siddiqui, et al. Int J Mol Sci. 2015 Aug;16(8):17611-17636. PMC4581211, F8
Text mining of the figure suggests these Homo sapiens genes: OAS1, RNASEL, BCL2, BAX
Text mining of the figure suggests these Mus musculus genes: Rnasel, Bcl2, Bax

Caption: Proposed model of role of RNase L in crosstalk between autophagy and apoptosis. Activation of RNase L by 2–5A induces autophagy as an early stress response by activating JNK and PKR and promoting complex formation of Beclin-1 with Vps34. When the stress levels exceed a threshold level, RNA cleavage products of RNase L activate caspase 3 to cleave Beclin-1 to terminate autophagy to promote apoptosis. Translocation of the cleaved Beclin-1C and Bax to the mitochondria releases cytochrome C to the cytosol and enhances apoptosis. dsRNA like polyI:C activate caspase 3 through multiple pathways and induce apoptosis. Small dsRNA produced by RNase L participate in temporally regulated signaling pathway by promoting a switch from autophagy to apoptosis by targeting Beclin-1.
